Solute carrier family 2, facilitated glucose transporter member 4 (gene SLC2A4, UniProt P14672, HMDBP11765, locus 17p13); also called Glucose transporter type 4, insulin-responsive, GLUT-4

Organism: Homo sapiens
Specific function: Insulin-regulated facilitative glucose transporter.

Pathways
Adipocytokine signaling pathway (map04920); Glucose-Alanine Cycle (SMP00127); Insulin signaling pathway (map04910); Insulin Signalling (SMP00391); Type II diabetes mellitus (map04930)

Gene Ontology
Biological process: small molecule metabolic process; glucose import; brown fat cell differentiation; carbohydrate metabolic process; glucose homeostasis; cellular response to insulin stimulus; response to ethanol
Cellular component: extracellular vesicular exosome; multivesicular body; insulin-responsive compartment; coated pit; clathrin-coated vesicle; trans-Golgi network transport vesicle; vesicle membrane; sarcolemma; external side of plasma membrane; perinuclear region of cytoplasm; integral to plasma membrane
Molecular function: glucose transmembrane transporter activity; D-glucose transmembrane transporter activity